enterobactin biosynthetic gene cluster from Rothia mucilaginosa ATCC 25296 (MIBiG BGC0002685)

Organism: Rothia mucilaginosa ATCC 25296 (NCBI taxon 553201)
Biosynthetic class: NRPS, Type I
Locus: ACVO01000001.1, positions 21927-38323
Annotation: completeness unknown, quality questionable.

Compounds
- enterobactin: bioactivity: siderophore, anticancer at 10.0 micromolar, antibacterial at 100.0 micromolar

Genes, in cluster order
- ROTMU0001_0980 (EET76295.1): periplasmic binding protein. predicted role: transport
- ROTMU0001_0981 (EET76296.1): hypothetical protein
- ROTMU0001_0983 (EET76297.1): iron chelate uptake ABC transporter, FeCT family, permease protein. predicted role: transport
- fepG (ROTMU0001_0984, EET76298.1): ferric enterobactin transport system permease protein FepG. predicted role: transport
- ROTMU0001_0985 (EET76299.1): ABC transporter, ATP-binding protein. predicted role: transport
- ROTMU0001_0986 (EET76300.1): putative esterase. predicted role: biosynthetic, additional; domains Peptidase_S9
- ROTMU0001_0987 (EET76301.1): putative (2,3-dihydroxybenzoyl)adenylate synthase. predicted role: biosynthetic, additional; domain order AMP-binding
- ROTMU0001_0988 (EET76302.1): hypothetical protein. predicted role: biosynthetic, additional; domain order PP-binding
- ROTMU0001_0989 (EET76303.1): AMP-binding enzyme. predicted role: biosynthetic; domain order Condensation_Starter - AMP-binding - PCP - Thioesterase

References: PMID 32345739, doi:10.1016/j.bcp.2019.06.017, doi:10.1021/acs.accounts.3c00814